# 1,2-dihydrovomilenine 19,20-reductase
EC 1.3.1.73
Class: Oxidoreductases > Acting on the CH-CH group of donors > With NAD+ or NADP+ as acceptor
Systematic name: 17-O-acetylnorajmaline:NADP+ 19,20-oxidoreductase
Also called: 1,2-dihydrovomilenine reductase; DHVR; RR4 (gene name); 17-O-acetylnorajmaline:NADP+ oxidoreductase

Reaction:
17-O-acetylnorajmaline + NADP+ = (2R)-1,2-dihydrovomilenine + NADPH + H+

Reactions in KEGG:
(20S)-19,20-Dihydrovomilenine + NADP+ <=> Vomilenine + NADPH + H+ (R13383)
17-O-Acetylnorajmaline + NADP+ <=> 1,2-Dihydrovomilenine + NADPH + H+ (R05879)

Substrates:
17-O-acetylnorajmaline; NADP+

Products:
(2R)-1,2-dihydrovomilenine; NADPH; H+

Pathways:
Indole alkaloid biosynthesis (map00901)
Metabolic pathways (map01100)
Biosynthesis of secondary metabolites (map01110)

Comment:
The enzyme, characterized from the plant Rauvolfia serpentina, participates in the ajmaline biosynthesis pathway. It has a much lower activity on vomilenine.

Orthologs:
1,2-dihydrovomilenine 19,20-reductase (DHVR, RR4, K27778)

History:
EC 1.3.1.73 created 2002, modified 2024

References:
Gao S et al. A newly-detected reductase from Rauvolfia closes a gap in the biosynthesis of the antiarrhythmic alkaloid ajmaline. Planta Med 68:906-11 (2002) PMID:12391554
Guo J et al. De novo biosynthesis of antiarrhythmic alkaloid ajmaline. Nat Commun 15:457 (2024) PMID:38212296
